# Sonic Hedgehog
Organism: Homo sapiens
SIGNOR pathway: SIGNOR-HedgehogView

Causal relations, from stimulus to outcome:
- Cyclopamine (chemical) down-regulates SMO by chemical inhibition.
  Evidence (PMID 12414725; Chlorocebus aethiops, COS-7 cell): The steroidal alkaloid cyclopamine has both teratogenic and antitumor activities arising from its ability to specifically block cellular responses to vertebrate Hedgehog signaling. We show here, using photoaffinity and fluorescent derivatives, that this inhibitory effect is mediated by direct binding of cyclopamine to the heptahelical bundle of Smoothened (Smo)
  Evidence (Other; Homo sapiens; Selleck)
  Evidence (PMID 12202832; Homo sapiens, medulloblastoma cell): We investigate the therapeutic efficacy of the Hh pathway antagonist cyclopamine in preclinical models of medulloblastoma, the most common malignant brain tumor in children. Cyclopamine treatment of murine medulloblastoma cells blocked proliferation in vitro and induced changes in gene expression consistent with initiation of neuronal differentiation and loss of neuronal stem cell-like character.
- DISP1 (Protein dispatched homolog 1) up-regulates the activity of SHH by binding.
  Evidence (PMID 22902404; Homo sapiens, HEK-293 cell): We show that the vertebrate homologue, dispatched-a (dispa) interacts with human sonic hedgehog (hshh) via its cholesterol anchor, and that this interaction is necessary for hshh secretion. binding to dispa is necessary but not sufficient for hshh secretion
- SHH (Sonic hedgehog protein) up-regulates the activity of SMO (indirect).
  Evidence (PMID 16885213; Mus musculus): Binding of Hh to Ptch relieves the repression of Smo, allowing Smo to signal.
- SHH up-regulates the activity of GLI2 (indirect).
  Evidence (PMID 16880529; Homo sapiens, osteoblast): Finally, Sonic hedgehog (Shh) stimulates BMP-2 promoter activity and osteoblast differentiation, and the effects of Shh are mediated by Gli2.
- SHH down-regulates the activity of PTCH1 by binding.
  Evidence (PMID 14556242; Homo sapiens): In the responding cell, active Hedgehog binds to its receptor Patched, a 12-pass transmembrane protein, which frees Smoothened, an adjacent 7-pass transmembrane protein, for downstream signaling.Thus, a balance is created by the antagonism of Hedgehog and Patched, whose relative concentrations alternate with respect to each other.
  Evidence (PMID 15618519; Homo sapiens): Binding of sonic hedgehog (shh) to patched (ptc) relieves the latter's tonic smoothened (smo), a receptor that spans the cell membrane seven times. .Ptch Exists in vertebrates as two isoforms, ptch1 and ptch2, which seem to be equivalent in terms of binding the three hh isoforms.
  Evidence (PMID 9811851; Homo sapiens, skin): Biochemical analysis of ptch and ptch2 shows that they both bind to all hedgehog family members with similar affinity and that they can form a complex with smo.Current models suggest that binding of Shh to PTCH prevents the normal inhibition of the seven-transmembrane-protein Smoothened (SMO) by PTCH.
- SMO (Protein smoothened) up-regulates the activity of KIF7 by relocalization.
  Evidence (PMID 19666503; Mus musculus): Here, we demonstrate that Kif7, a mammalian homologue of Drosophila Costal2 (Cos2), is a cilia-associated protein that regulates signaling from the membrane protein Smoothened (Smo) to Gli transcription factorsIn response to activation of Smo Kif7 at the cilia tip may antagonize Sufu to promote activation of Gli proteins.
- SMO down-regulates the activity of SUFU by binding.
  Evidence (PMID 22114142; Homo sapiens, fibroblast): In addition to activating g(i), smo signals through its c-terminal tail to inhibit suppressor of fused, resulting in stabilization and activation of the gli family of transcription factors, which execute a transcriptional response to so-called canonical hh signaling.
- SMO up-regulates the activity of GNAI2 by binding.
  Evidence (PMID 16885213; Mus musculus, MEF cell): Using this assay we determined that mouse Smo couples to all members of the Gi family but does not couple to those of other G protein families.
  Evidence (PMID 23074268; Homo sapiens): it was proposed that Smo might signal through activation of Gi proteins to reduce PKA activity.
- GNAI2 (Guanine nucleotide-binding protein G(i) subunit alpha-2) down-regulates the activity of ADCY1 by binding.
  Evidence (PMID 19703466; Homo sapiens): Adenylate cyclase is regulated by stimulatory hormones through Gs(alpha s beta gamma) and inhibitory hormones through Gi(alpha i beta gamma)
- GNAI2 down-regulates ADCY1 by binding.
  Evidence (PMID 8327893; Homo sapiens): Concentration-dependent inhibition of adenylyl cyclases by purified Gi alpha subunits is described. Activated Gi alpha but not G(o) alpha was effective, and myristoylation of Gi alpha was required
- GLI2 (Transcription activator GLI2) increases the expression of PTCH1 by transcriptional regulation (indirect).
  Evidence (PMID 16571352; Mus musculus, MEF cell): Primary mouse embryonic fibroblasts responded to Shh stimulation with the induction of Hh target genes Gli1, Ptc1, and Hip1.These observations support the previously advanced notion of a functional redundancy or cooperativity between Gli2 and Gli1 in activation of target genes [18] and [43] and indicate a functional cooperation between Gli3 and Gli1.
- GLI2 increases the expression of GLI1 by transcriptional regulation (indirect).
  Evidence (PMID 16571352; Mus musculus, MEF cell): Primary mouse embryonic fibroblasts responded to Shh stimulation with the induction of Hh target genes Gli1, Ptc1, and Hip1.These observations support the previously advanced notion of a functional redundancy or cooperativity between Gli2 and Gli1 in activation of target genes [18] and [43] and indicate a functional cooperation between Gli3 and Gli1.
- GLI2 increases the expression of HHIP by transcriptional regulation (indirect).
  Evidence (PMID 16571352; Mus musculus, MEF cell): Primary mouse embryonic fibroblasts responded to Shh stimulation with the induction of Hh target genes Gli1, Ptc1, and Hip1.These observations support the previously advanced notion of a functional redundancy or cooperativity between Gli2 and Gli1 in activation of target genes [18] and [43] and indicate a functional cooperation between Gli3 and Gli1.
- PTCH1 (Protein patched homolog 1) down-regulates the activity of SMO by binding.
  Evidence (PMID 12192414; Homo sapiens, medulloblastoma cell, basal cell carcinoma cell): We show that free Ptc (unbound by Hh) acts sub-stoichiometrically to suppress Smo activity and thus is critical in specifying the level of pathway activity.
  Evidence (PMID 14556242; Homo sapiens): In the responding cell, active Hedgehog binds to its receptor Patched, a 12-pass transmembrane protein, which frees Smoothened, an adjacent 7-pass transmembrane protein, for downstream signaling.Thus, a balance is created by the antagonism of Hedgehog and Patched, whose relative concentrations alternate with respect to each other.
- KIF7 (Kinesin-like protein KIF7) stabilizes GLI2 by binding.
  Evidence (PMID 19549984; Homo sapiens): Kif7 physically interacted with Gli transcription factors and controlled their proteolysis and stability, and acted both positively and negatively in Hh signaling.
- KIF7 stabilizes GLI3 by binding.
  Evidence (PMID 19592253; Mus musculus): These results suggest a role for Kif7 in coordinating Hh signal transduction at the tip of cilia and preventing Gli3 cleavage into a repressor form in the presence of Hh.
- KIF7 stabilizes GLI1 by binding.
  Evidence (PMID 19549984; Mus musculus): Kif7 physically interacted with Gli transcription factors and controlled their proteolysis and stability, and acted both positively and negatively in Hh signaling.
- SUFU (Suppressor of fused homolog) stabilizes GLI2 by binding.
  Evidence (PMID 20463034; Homo sapiens, HEK-293 cell): We show that loss of suppressor of fused (Sufu; an inhibitory effector for Gli proteins) results in destabilization of Gli2 and Gli3 full-length activators but not of their C-terminally processed repressors, whereas overexpression of Sufu stabilizes them.
- SUFU up-regulates SUFU by binding.
  Evidence (PMID 10564661; Homo sapiens, prostate gland cancer cell, melanoma cell, glioblastoma cell): Hsu(fu) associated with itself / homo- or heterodimers of hsu(fu) might function to bring together other effector proteins
- SUFU down-regulates the activity of GLI2 by relocalization.
  Evidence (PMID 16316410; Mus musculus): We demonstrate here that Su(fu) prevents the nuclear accumulation of Gli1 and Gli2 through multiple mechanisms
- SUFU down-regulates the activity of GLI3 by relocalization.
  Evidence (PMID 10433919; Mus musculus): Regulation of Gli2 and Gli3 activities by an amino-terminal repression domain: implication of Gli2 and Gli3 as primary mediators of Shh signaling
- SUFU down-regulates the activity of GLI1 by binding.
  Evidence (PMID 15367681): Here we characterize structural and functional determinants of Su(fu) required for Gli regulation and show that Su(fu) contains at least two distinct domains: a highly conserved carboxy-terminal region required for binding to the amino-terminal ends of the Gli proteins and a unique amino-terminal domain that binds the carboxy-terminal tail of Gli1. While each domain is capable of binding to different Gli1 regions independently, interactions between Su(fu) and Gli1 at both sites are required for cytoplasmic tethering and repression of Gli1
- SUFU down-regulates GLI3 by relocalization.
  Evidence (PMID 10564661; Homo sapiens, prostate gland cancer cell, melanoma cell, glioblastoma cell): Su(fu) is a negative regulator of shh that interacts with all three gli proteins to retain them in the cytosol.
- SUFU stabilizes GLI3 by binding.
  Evidence (PMID 20463034; Homo sapiens, HEK-293 cell): We show that loss of suppressor of fused (Sufu; an inhibitory effector for Gli proteins) results in destabilization of Gli2 and Gli3 full-length activators but not of their C-terminally processed repressors, whereas overexpression of Sufu stabilizes them.
- GLI1 (Transcription activator GLI1) increases the expression of PTCH1 by transcriptional regulation (indirect).
  Evidence (PMID 16571352; Mus musculus, MEF cell): Primary mouse embryonic fibroblasts responded to Shh stimulation with the induction of Hh target genes Gli1, Ptc1, and Hip1.These observations support the previously advanced notion of a functional redundancy or cooperativity between Gli2 and Gli1 in activation of target genes [18] and [43] and indicate a functional cooperation between Gli3 and Gli1.
  Evidence (PMID 19860666; Homo sapiens, breast cancer cell, lung cancer cell): Gli activators bind to gaccaccca motif to regulate transcription of gli1, ptch1, ptch2, hhip1, mycn, ccnd1, ccnd2, bcl2, cflar, foxf1, foxl1, prdm1 (blimp1), jag2, grem1, and follistatin
- GLI1 increases the expression of HHIP by transcriptional regulation (indirect).
  Evidence (PMID 16571352; Mus musculus, MEF cell): Primary mouse embryonic fibroblasts responded to Shh stimulation with the induction of Hh target genes Gli1, Ptc1, and Hip1.These observations support the previously advanced notion of a functional redundancy or cooperativity between Gli2 and Gli1 in activation of target genes [18] and [43] and indicate a functional cooperation between Gli3 and Gli1.
- GLI1 increases the expression of GLI1 by transcriptional regulation (indirect).
  Evidence (PMID 16571352; Mus musculus, MEF cell): Primary mouse embryonic fibroblasts responded to Shh stimulation with the induction of Hh target genes Gli1, Ptc1, and Hip1.These observations support the previously advanced notion of a functional redundancy or cooperativity between Gli2 and Gli1 in activation of target genes [18] and [43] and indicate a functional cooperation between Gli3 and Gli1.
- GLI1 up-regulates Cell_growth (phenotype) (indirect).
  Evidence (PMID 3563490; Homo sapiens): The gli gene is a member of a select group of cellular genes that are genetically altered in primary human tumors.
- GLI3 (Transcription activator GLI3) increases the expression of PTCH1 by transcriptional regulation.
  Evidence (PMID 17419683; Homo sapiens): Binding of n-shh to ptch1 inhibits repression of smo, leading to activationof some genes and de-repression of others through the effects of smo on the gli family of transcription factors.
  Evidence (PMID 16571352; Mus musculus, MEF cell): Primary mouse embryonic fibroblasts responded to Shh stimulation with the induction of Hh target genes Gli1, Ptc1, and Hip1.These observations support the previously advanced notion of a functional redundancy or cooperativity between Gli2 and Gli1 in activation of target genes [18] and [43] and indicate a functional cooperation between Gli3 and Gli1.
  Evidence (PMID 19860666; Homo sapiens): GLI activators bind to GACCACCCA motif to regulate transcription of GLI1, PTCH1, PTCH2, HHIP1, MYCN, CCND1, CCND2, BCL2, CFLAR, FOXF1, FOXL1, PRDM1 (BLIMP1), JAG2, GREM1, and Follistatin
- GLI3 represses the expression of GLI1 by transcriptional regulation (indirect).
  Evidence (PMID 16571352; Mus musculus, MEF cell): The basal expression of Gli1, Ptc1, and Hip1 was positively associated with the loss of Gli3 alleles.These findings implicate Gli3 as a repressor of Hh target gene expression.
- ADCY1 (Adenylate cyclase type 1) up-regulates 3',5'-cyclic AMP (small molecule) by chemical modification.
  Evidence (PMID 17251915; Homo sapiens): Typically Gas stimulates adenylyl cyclase and increases levels of cyclic amp (camp), whereas galfai inhibits adenylyl cyclase and lowers camp levels, and members of the galfaq family bind to and activate phospholipase c (plc), which cleaves phosphatidylinositol bisphosphate (pip2) into diacylglycerol and inositol triphosphate (ip3). The gbeta subunits and ggamma subunits function as a dimer to activate many molecules, including phospholipases, ion channels and lipid kinases.
  Evidence (PMID 22863277; Homo sapiens): To further explore the role of camp signaling in the hippo pathway, we treated cells with forskolin, an activator of adenylyl cyclase that results in cAMP production.
- ADCY1 up-regulates the activity of PRKACA (indirect).
  Evidence (PMID 27065076; Homo sapiens): Adenylate cyclases (AC) produce cAMP from adenosin-tri-phosphate (ATP). High levels of cytosolic cAMP lead to activation of protein kinase A (PKA)
- ADCY1 up-regulates the quantity of 3',5'-cyclic AMP (small molecule) by chemical modification.
  Evidence (PMID 15385642; Homo sapiens): Adenylyl cyclases (AC), a family of enzymes that catalyze the synthesis of cyclic AMP, are critical regulators of cellular functions.
- HHIP (Hedgehog-interacting protein) down-regulates the activity of SHH by binding.
  Evidence (PMID 10050855; Mus musculus): Hip encodes a membrane glycoprotein that binds to all three mammalian hedgehog proteins with an affinity comparable to that of ptc-1. our findings support a model in which hip attenuates hedgehog signalling as a result of binding to hedgehog proteins: a negative regulatory feedback loop established in this way could thus modulate the responses to any hedgehog signal.
- HHIP down-regulates the activity of IHH by binding.
  Evidence (PMID 10050855; Mus musculus): Hip encodes a membrane glycoprotein that binds to all three mammalian hedgehog proteins with an affinity comparable to that of ptc-1. our findings support a model in which hip attenuates hedgehog signalling as a result of binding to hedgehog proteins: a negative regulatory feedback loop established in this way could thus modulate the responses to any hedgehog signal.
- 3',5'-cyclic AMP (small molecule) up-regulates PRKACA by chemical activation.
  Evidence (PMID 22863277; Homo sapiens, HEK-293 cell): The cAMP signaling cascade can activate protein kinase a (PKA)
  Evidence (PMID 16293724; Homo sapiens): Pge2 receptors are coupled to the G protein Gs, which causes accumulation of cyclic adenosine monophosphate (cAMP) and activates protein kinase a (PKA), we confirmed that PGE2 treatment or transfection of cells with the active catalytic subunit of PKA also stimulated the activity of a cAMP-responsive-element driven reporter gene (CRE-luc).
- PRKACA (cAMP-dependent protein kinase catalytic subunit alpha) down-regulates GLI2 by phosphorylation.
  Evidence (PMID 16885213; Homo sapiens): In the absence of hh ligands, cubitus interruptus (in drosophila) and gli2 and gli3 (in vertebrates) are phosphorylated by protein kinase a and glycogen synthase kinase-3beta and are proteolytically processed in vertebrates, pka-mediated phosphorylation of gli2 and gli3 initiates a phosphorylation cascade that leads to processing into repressors of transcription or frank degradation
  Evidence (PMID 17419683; Homo sapiens): In the absence of hh ligands, cubitus interruptus (in drosophila) and gli2 and gli3 (in vertebrates) are phosphorylated by protein kinase a and glycogen synthase kinase-3beta and are proteolytically processed in vertebrates, pka-mediated phosphorylation of gli2 and gli3 initiates a phosphorylation cascade that leads to processing into repressors of transcription or frank degradation
- PRKACA stabilizes SUFU by phosphorylation at Ser346 (RAPSRKDsLESDSST), Ser342 (LAHDRAPsRKDSLES).
  Evidence (PMID 21317289; Homo sapiens): We report that Sufu is phosphorylated at Ser-342 and Ser-346 by GSK3? and cAMP-dependent protein kinase A (PKA), respectively, and phosphorylation at this dual site stabilizes Sufu against Shh signaling-induced degradation
  Evidence (PMID 21317289; Homo sapiens): We report that Sufu is phosphorylated at Ser-342 and Ser-346 by GSK3? and cAMP-dependent protein kinase A (PKA), respectively, and phosphorylation at this dual site stabilizes Sufu against Shh signaling-induced degradation.
- PRKACA up-regulates SUFU by phosphorylation at Ser342 (LAHDRAPsRKDSLES), Ser346 (RAPSRKDsLESDSST).
  Evidence (PMID 23337587; Homo sapiens): Interestingly, sufu stability is regulated via dual phosphorylation at ser342/ser346 by pka and gsk3, and blocking sufu phosphorylation either by mutating ser346 to ala or by treating cultured cells with pka inhibitors attenuates sufu ciliary accumulation, whereas phospho-mimetic forms of sufu exhibits increased ciliary localization
  Evidence (PMID 21317289; Homo sapiens): We report that Sufu is phosphorylated at Ser-342 and Ser-346 by GSK3? and cAMP-dependent protein kinase A (PKA), respectively, and phosphorylation at this dual site stabilizes Sufu against Shh signaling-induced degradation
- PRKACA destabilizes GLI2 by phosphorylation.
  Evidence (PMID 19056373; Homo sapiens): These results indicate that phosphorylation of Gli2 by PKA induces Gli2 processing and destabilization
- PRKACA down-regulates the quantity of GLI3 by phosphorylation at Ser1006 (GHGVRRAsDPVRTGS), Ser980 (VHAPRRCsDGGAHGY), Ser877 (CFSSRRSsEASQAEG), Ser907 (TDASRRSsEASQSDG), Ser865 (YLSSRRSsGISPCFS), Ser849 (NMLNRRDsSASTISS).
  Evidence (PMID 10693759; Homo sapiens): Ci/gli zinc finger proteins mediate the transcriptional effects of hedgehog protein signals. In drosophila, ci action as transcriptional repressor or activator is contingent upon hedgehog-regulated, pka-dependent proteolytic processingall six pka phosphorylation sites are required for processing of gli3.
- PRKACA down-regulates GLI1 by phosphorylation.
  Evidence (PMID 16293631): We report that activation of PKA retains Gli1 in the cytoplasm. Conversely, inhibition of PKA activity promotes nuclear accumulation of Gli1.We provide direct evidence to support that the cAMP/PKA signaling axis regulates Gli1 protein localization primarily through a site at Thr374. .These data suggest that Thr374 is an important PKA site responsible for PKA phosphorylation and for the transcriptional activity of Gli1.
- PRKACA down-regulates GLI3 by phosphorylation.
  Evidence (PMID 17419683; Homo sapiens): In vertebrates,pka-mediated phosphorylation of gli2 and gli3 initiates a phosphorylation cascade that leads to processing into repressors of transcription or frank degradation
  Evidence (PMID 10693759; Homo sapiens): In vertebrates,pka-mediated phosphorylation of gli2 and gli3 initiates a phosphorylation cascade that leads to processing into repressors of transcription or frank degradation
- PRKACA down-regulates the activity of GSK3B by phosphorylation at Ser9 (SGRPRTTsFAESCKP).
  Evidence (PMID 19836308; Homo sapiens, T-lymphocyte): Gsk3 is different from most kinases in that it is constitutively partially active and the most common regulatory mechanism is inhibition by phosphorylation of ser21 in gsk3alpha or ser9 in gsk3beta. This inhibitory phosphorylation can be mediated by several kinases, such as akt/protein kinase b (pkb), protein kinase c (pkc) and protein kinase a (pka).
- IHH (Indian hedgehog protein) down-regulates the activity of PTCH1 by binding.
  Evidence (PMID 9811851; Homo sapiens, skin): Biochemical analysis of ptch and ptch2 shows that they both bind to all hedgehog family members with similar affinity and that they can form a complex with smo.Current models suggest that binding of Shh to PTCH prevents the normal inhibition of the seven-transmembrane-protein Smoothened (SMO) by PTCH.
- GSK3B (Glycogen synthase kinase-3 beta) destabilizes GLI2 by phosphorylation at Ser832 (GISPYFSsRRSSEAS), Ser820 (VSSAYTVsRRSSGIS), Ser863 (DPISTDAsRRSSEAS).
  Evidence (PMID 16611981; Homo sapiens, HEK-293 cell): The degradation of Gli2 requires the phosphorylation of a cluster of numerous serine residues in its carboxyl terminus by protein kinase A and subsequently by casein kinase 1 and glycogen synthase kinase 3.
- GSK3B destabilizes GLI3 by phosphorylation.
  Evidence (PMID 11955435; Drosophila melanogaster): We show that these phosphoserines prime further phosphorylation at adjacent Glycogen Synthase Kinase 3 (GSK3) and Casein Kinase I (CK1) sites. Alteration of the GSK3 or CK1 sites prevents Ci-155 proteolysis and activates Ci in the absence of Hedgehog.
  Evidence (PMID 16885213; Mus musculus): Gli2 and Gli3 (in vertebrates) are phosphorylated by protein kinase A and glycogen synthase kinase-3_ and are proteolytically processed
- GSK3B up-regulates the activity of GSK3B by phosphorylation at Tyr216 (RGEPNVSyICSRYYR).
  Evidence (PMID 14570592; Homo sapiens, HEK-293 cell): However, in the present study, we clearly demonstrate that GSK3_ is capable of catalysing the autophosphorylation of Tyr216 in vitro.
  Evidence (PMID 20331603; Homo sapiens): Phosphorylation of the residue Tyrosine in 216 position results in the constitutive activity of GSK-3beta and believed to be important target for signal transduction.

Genes: ADCY1, DISP1, GLI1, GLI2, GLI3, GNAI2, GSK3B, HHIP, IHH, KIF7, PRKACA, PTCH1, SHH, SMO, SUFU